HNF4G: pathway-derived functional interactions
Reactome functional interaction network. Organism: Homo sapiens.

HNF4G acts on [expression control] AJUBA, ANG, BRCA1, CTCFL, CTDSP1, DEAF1, DIDO1, ETV4, EZH2, FGFR2, FOXA1, GATA1, GTF2H2, GTSF1, H1-3, H1-6, HCFC1, HDAC1, HEMGN, HNF1A, HNF4A, HOXB9, ITGB1BP1, KDM5B, KRT6A, LBX2, LIME1, LRIF1, MYB, NEDD8, NFATC3, NFE2, NFE2L2, NFKBIA, NHSL3, NOTCH3, NR1D1, NSD2, PCK1, PRKCB, PRM1, PRM2, PRM3, RECQL5, RHOXF2, RHOXF2B, SEBOX, SH2D2A, SLC2A4RG, SLC40A1, SMYD3, SP5, SRC, SRCAP, SRPK2, STAT5A, STAT5B, STRN3, TCEA2, TEX15, TNFSF11, VAMP5, ZMYND8, ZNF175, ZNF219, ZNF460, ZNF587, ZNF805.
HNF4G is functionally linked, without direction, to [same complex, shared input] MED1, NCOR1, NCOR2.